MNXR148824: S-acetylphosphopantetheine:deacetyl-[citrate-oxaloacetate-lyase((pro-3S)-CH2COO-->acetate)] S-acetyltransferase

Reaction: S-acetyl-4'-phosphopantetheine + Holo-[citrate (pro-3S)-lyase] = (R)-4'-phosphopantetheine + Acetyl-[citrate (pro-3S)-lyase]
Not balanced or not checked.
Compounds:
- S-acetyl-4'-phosphopantetheine (MNXM1112486; chebi:156266), C13H23N2O8PS, charge -2, SMILES CC(=O)SCCNC(=O)CCNC(=O)[C@H](O)C(C)(C)COP(=O)([O-])[O-]
- Holo-[citrate (pro-3S)-lyase] (MNXM162949; keggC:C04298), H4S*, charge 0, SMILES [H]S[*]([H])([H])[H]
- (R)-4'-phosphopantetheine (MNXM373; chebi:61723), C11H21N2O7PS, charge -2, SMILES CC(C)(COP(=O)([O-])[O-])[C@@H](O)C(=O)NCCC(=O)NCCS
- Acetyl-[citrate (pro-3S)-lyase] (MNXM727674; keggC:C04334), C2H3OS*, charge 0, SMILES [*]SC(C)=O
EC numbers: 2.3.1.49 (deacetyl-[citrate-(pro-3S)-lyase] S-acetyltransferase)

The same reaction in each source database:
- KEGG R04588 (S-acetylphosphopantetheine:deacetyl-[citrate-oxaloacetate-lyase((pro-3S)-CH2COO-->acetate)] S-acetyltransferase): S-Acetylphosphopantetheine + Holo-[citrate (pro-3S)-lyase] <=> Pantetheine 4'-phosphate + Acetyl-[citrate (pro-3S)-lyase]
